Diabetic Amyotrophy
Organism: Homo sapiens
Source: DisGeNet, disease

Members (14):
- CASP3, CAT, CHRM2, GRM5, HGF, INSR, LEPR, MME, MMP2, MMP9, NTF3, SGK1, TGFB1, TLR4